Pathway figure: Proposed biosynthetic pathway leading to the bibenzyl cannabinoids perrottetinene (PET) and perrottetinene diol (PTD) in Radula marginata, showing parallels to known Cannabis biosynthesis
Paper: Unique bibenzyl cannabinoids in the liverwort Radula marginata: parallels with Cannabis chemistry. Christelle M. Andre, et al. New Phytol. 2024 Dec 23;246(6). PMC12095976, F8
Possible Homo sapiens genes, matched automatically to the figure's text: PAM, LRIT1, SHCBP1, EIF2AK2, CTSL, NLN, SERPINA6, GBA3

Caption: Proposed biosynthetic pathway leading to the bibenzyl cannabinoids perrottetinene (PET) and perrottetinene diol (PTD) in Radula marginata, showing parallels to known Cannabis biosynthesis. 4CL, 4‐coumaroyl CoA‐ligase; DBR, double bound reductase; OAC, olivetolic acid cyclase; PAL, phenylalanine ammonia lyase; PKR, polyketide reductase; PKS, polyketide synthase. Compound abbreviations and structures are given in Fig. 1. Standard arrows: known pathways; dashed arrows and "?": unknown pathways/mechanisms/non‐enzymatic
